Organism: Serratia marcescens

Member: Chitobiase, gene chb, UniProt Q54468, EC 3.2.1.52
  Hydrolysis of terminal non-reducing N-acetyl-D-hexosamine residues in N-acetyl-beta-D-hexosaminides.
  Location: Periplasm
  Function: Digests the beta-1,4-glycosidic bonds in N-acetylglucosamine (GlcNAc) oligomers (mainly dimers).
Member: Chitooligosaccharide deacetylase, gene chbG, UniProt Q8L3B9, EC 3.5.1.105
  N,N'-diacetylchitobiose + H2O = N-acetyl-beta-D-glucosaminyl-(1->4)-D-glucosamine + acetate [RHEA:27469]
  diacetylchitobiose-6'-phosphate + H2O = N'-monoacetylchitobiose-6'-phosphate + acetate [RHEA:35083]
  Cofactors: Mg(2+)
  Location: Cytoplasm
  Function: Involved in the degradation of chitin. ChbG is essential for growth on the acetylated chitooligosaccharides chitobiose and chitotriose but is dispensable for growth on cellobiose and chitosan dimer, the deacetylated form of chitobiose. Deacetylation of chitobiose-6-P and chitotriose-6-P is necessary for both the activation of the chb promoter by the regulatory protein ChbR and the hydrolysis of phosphorylated beta-glucosides by the phospho-beta-glucosidase ChbF. Catalyzes the removal of only one acetyl group from chitobiose-6-P to yield monoacetylchitobiose-6-P, the inducer of ChbR and the substrate of ChbF.
  Evidence for the pathway: by sequence model

Pathway: chitin degradation (glycan degradation) in Serratia marcescens.
